MNXR95083: 5-Hydroxy-L-tryptophan:oxygen 2,3-dioxygenase (indole-decyclizing)

Reaction: 5-hydroxy-N-formyl-L-kynurenine (MNXM5015) = 5-hydroxytryptophan (MNXM730545) + O2 (MNXM735438)
Mass and charge balanced.
EC numbers: 1.13.11.52 (indoleamine 2,3-dioxygenase)

The same reaction in each source database:
- BiGG 5HTRPDOX (5-Hydroxy-L-tryptophan:oxygen 2,3-dioxygenase (indole-decyclizing)): 5-Hydroxy-N-formylkynurenine = O2 O2 + 5-Hydroxy-L-tryptophan
